Ethylenethiourea
Homo sapiens, Comparative Toxicogenomics Database, MeSH D005031

Ethylenethiourea results in decreased activity of protein:
- ACHE (PMID 21251949)
- TPO (PMID 7626075)

Ethylenethiourea results in decreased expression of mRNA:
- ATP1A2 (PMID 33396126)

Ethylenethiourea affects the activity of protein:
- TPO (PMID 31629072)

Interactions in context:
- [Pesticides results in increased abundance of Ethylenethiourea metabolite] which results in increased methylation of BDNF gene (PMID 35292247)
- CYP2D6 gene SNP affects the reaction [Ethylenethiourea affects the abundance of Hydrocortisone] (PMID 33771511)
- FMO2 gene polymorphism results in decreased oxidation of Ethylenethiourea (PMID 15864117)
- FMO2 protein results in increased oxidation of Ethylenethiourea (PMID 15864117)
- [aminomethylphosphonic acid (AMPA) co-treated with 2,4-Dichlorophenoxyacetic Acid metabolite co-treated with Ethylenethiourea co-treated with desethylatrazine] results in decreased expression of IL1B protein (PMID 37236337)

Effects on cell and tissue processes:
- [Glyphosate co-treated with 2,4-Dichlorophenoxyacetic Acid co-treated with mancozeb co-treated with Atrazine co-treated with aminomethylphosphonic acid (AMPA) co-treated with 2,4-Dichlorophenoxyacetic Acid metabolite co-treated with Ethylenethiourea co-treated with desethylatrazine] results in increased positive regulation of nitric oxide biosynthetic process, in THP-1 Cells (PMID 37236337)
- Ethylenethiourea results in decreased social behavior, in Brain (PMID 29847083)
- [Pesticides results in increased abundance of Ethylenethiourea metabolite] which results in decreased social behavior (PMID 35292247)
